Curated chemical-gene interactions, Comparative Toxicogenomics Database
Organism: Eisenia fetida

The compound results in increased expression of mRNA:
- TCTP (PMID 18096229)

Compound: Benzo(a)pyrene (MeSH D001564)
